Sucrose metabolism in Staphylococcus xylosus

Class: Glycan biosynthesis

Member: Sucrose-6-phosphate hydrolase, gene scrB, UniProt Q05936, EC 3.2.1.26
  Hydrolysis of terminal non-reducing beta-D-fructofuranoside residues in beta-D-fructofuranosides.
